# DSG4 mutation
KEGG variant 147409v1, Homo sapiens
Type: Loss of function
Gene: DSG4  desmoglein 4

## Variations
mutations; OmimVar: 607892

## Networks
Cornified envelope formation (nt06545)

## Diseases
Localized autosomal recessive hypotrichosis (H00784)

## References
Schaffer JV et al. Mutations in the desmoglein 4 gene underlie localized autosomal recessive hypotrichosis with monilethrix hairs and congenital scalp erosions. J Invest Dermatol 126:1286-91 (2006) PMID:16543896
